fenbendazole (cpd34848) in ModelSEED biochemistry

formula C15H13N3O2S, charge 0, mass 299.347; SMILES COC(=O)Nc1nc2cc(Sc3ccccc3)ccc2[nH]1; InChIKey HDDSHPAODJUKPD-UHFFFAOYSA-N

Synonyms: 2-(methoxycarbonylamino)-5-(phenylthio)benzimidazole; 5-(phenylthio)-2-benzimidazolecarbamic acid methyl ester; Hoe 881v; Panacur; Safe-quard; [5-(phenylthio)-1H-benzimidazol-2-yl]carbamic acid methyl ester; fenbendazol; fenbendazolum

MetaCyc CPD-20524; ChEBI 77092

Consumed in:
- O2 + Reduced flavin + fenbendazole <=> H2O + H+ + Flavin + 4'-hydroxyfenbendazole (rxn45383, EC 1.14.14.75)
- O2 + Reduced flavin + fenbendazole <=> H2O + H+ + Flavin + fenbendazole S-oxide (rxn46828)
- O2 + fenbendazole + reduced [NADPH--hemoprotein reductase] <=> H2O + H+ + fenbendazole S-oxide + oxidized [NADPH--hemoprotein reductase] (rxn53991)
- O2 + fenbendazole + reduced [NADPH--hemoprotein reductase] <=> H2O + H+ + 4'-hydroxyfenbendazole + oxidized [NADPH--hemoprotein reductase] (rxn54069)